Reaction: H2O + O-1-Alk-1-enyl-2-acyl-sn-glycero-3-phosphoethanolamine <-> Ethanolamine + 2-Acyl-1-(1-alkenyl)-sn-glycero-3-phosphate (SABIO-RK)
Pathways: Ether lipid metabolism; Metabolic pathways
KEGG Reaction: R07385